(Gal)4(Glc)1(GlcNAc)3(LFuc)2(Cer)1 (cpd21570) in ModelSEED biochemistry

KEGG G00085

Formed in:
- GDP-L-fucose + (Gal)4(Glc)1(GlcNAc)3(LFuc)1(Cer)1 <=> GDP + (Gal)4(Glc)1(GlcNAc)3(LFuc)2(Cer)1 (rxn39658)
Consumed in:
- GDP-L-fucose + (Gal)4(Glc)1(GlcNAc)3(LFuc)2(Cer)1 <=> GDP + (Gal)4(Glc)1(GlcNAc)3(LFuc)3(Cer)1 (rxn39659)